A compound

[Properties]
  Formula: C10H9NO2
  Exact mass: 175.0633
  Mol weight: 175.18

[Reactions]
  Indole-3-acetaldehyde + NAD+ + H2O <=> this compound + NADH + H+ (R02678, EC 1.2.1.3)
  Indole-3-acetaldehyde + Oxygen + H2O <=> this compound + Hydrogen peroxide (R02681, EC 1.2.3.7)
  this compound + Oxygen <=> 3-Methyldioxyindole + CO2 (R03092)
  3-Indoleacetonitrile + 2 H2O <=> this compound + Ammonia (R03093, EC 3.5.5.1)
  UDP-glucose + this compound <=> UDP + Indole-3-acetyl-beta-1-D-glucoside (R03094, EC 2.4.1.121)
  ATP + this compound + L-Lysine <=> ADP + Orthophosphate + N(6)-[(Indol-3-yl)acetyl]-L-lysine (R03095, EC 6.3.2.20)
  (Indol-3-yl)acetamide + H2O <=> this compound + Ammonia (R03096, EC 3.5.1.4, 3.5.1.-)
  this compound + Oxygen <=> 2-Formaminobenzoylacetate (R03097, EC 1.13.11.-)
  Indole <=> this compound (R08609, EC 2.5.1.-)
  Indolepyruvate + NADPH + H+ + Oxygen <=> this compound + NADP+ + H2O + CO2 (R10181, EC 1.14.13.168)
  S-Adenosyl-L-methionine + this compound <=> S-Adenosyl-L-homocysteine + Methyl (indol-3-yl)acetate (R10452, EC 2.1.1.278)
  this compound + NADH + H+ + Oxygen <=> (2-Hydroxy-1H-indol-3-yl)acetate + NAD+ + H2O (R11730, EC 1.14.13.235)
  this compound <=> Skatole + CO2 (R12303, EC 4.1.1.115)
  this compound + 2-Oxoglutarate + Oxygen <=> 2-Oxoindole-3-acetate + Succinate + CO2 (R12501, EC 1.14.11.-)
  (Indol-3-yl)acetyl-L-aspartate + H2O <=> this compound + L-Aspartate (R12513, EC 3.5.1.134)
  ATP + this compound + CoA <=> AMP + Diphosphate + S-2-(Indol-3-yl)acetyl-CoA (R12968, EC 6.2.1.75)

[Pathways]
  Tryptophan metabolism (map00380)
  Biosynthesis of plant hormones (map01070)
  Metabolic pathways (map01100)
  Plant hormone signal transduction (map04075)

[Classification]
  Phytochemical compounds > Alkaloids > Alkaloids derived from tryptophan and anthranilic acid > Indole alkaloids
  Pesticides > Pesticides > Plant growth regulators > Auxins

This compound is Indole-3-acetate.
KEGG compound C00954
Also called: Indole-3-acetic acid; (Indol-3-yl)acetate; Indoleacetate; Indoleacetic acid; (1H-indol-3-yl)acetate; IAA

[Cross-references]
  CAS: 87-51-4
  PubChem: 4205
  ChEBI: 16411
  KNApSAcK: C00000100
  PDB-CCD: IAC[PDBj]
  J-GLOBAL: J5.156J
